YSY6 (SGD:S000002158)
Organism: Saccharomyces cerevisiae S288C
Type: Gene Ontology causal activity model

Annotated activities:
- YSY6 has no recorded molecular function [no data found: GO_REF:0000015]
- YSY6 acts in protein secretion [genetic interaction: PMID 10469658]
Other statements:
- YSY6 (located in endoplasmic reticulum) [high throughput direct assay: PMID 14562095]